Pathway: UMP biosynthesis via salvage pathway
Organism: Pseudoalteromonas atlantica (strain T6c / ATCC BAA-1087)

Class: Pyrimidine metabolism

Sub-pathway: UMP from uracil
Step 1 of 1: Uracil phosphoribosyltransferase, gene upp (Patl_0086), UniProt Q15ZS0, EC 2.4.2.9
  UMP + diphosphate = 5-phospho-alpha-D-ribose 1-diphosphate + uracil [RHEA:13017]
  Cofactors: Mg(2+)
  Regulation: Allosterically activated by GTP.
  Evidence for the pathway: by sequence model
